Phosphatidylethanolamine biosynthesis in Mycobacterium bovis (strain BCG / Tokyo 172 / ATCC 35737 / TMC 1019)

Class: Phospholipid metabolism

Sub-pathway: phosphatidylethanolamine from CDP-diacylglycerol
Step 2 of 2: Phosphatidylserine decarboxylase proenzyme, gene psd (JTY_0446), UniProt C1AKB3, EC 4.1.1.65
  a 1,2-diacyl-sn-glycero-3-phospho-L-serine + H(+) = a 1,2-diacyl-sn-glycero-3-phosphoethanolamine + CO2 [RHEA:20828]
  Cofactors: pyruvate
  Location: Cell membrane; Peripheral membrane protein
  Evidence for the pathway: by sequence model
